# Solute carrier family 15 member 1 (gene SLC15A1, UniProt P46059, HMDBP02749, locus 13q33-q34); also called Intestinal H(+)/peptide cotransporter, Oligopeptide transporter, small intestine isoform, Peptide transporter 1

Organism: Homo sapiens
Type: transporter
Location: Membrane; Multi-pass membrane protein
General function: Involved in transporter activity
Specific function: Proton-coupled intake of oligopeptides of 2 to 4 amino acids with a preference for dipeptides. May constitute a major route for the absorption of protein digestion end-products
Domains: PTR2 (PF00854)

## Associated metabolites
Ramipril (PMID 18713951); Oseltamivir (PMID 19439487); Cefmetazole (PMID 15567297); Ampicillin (PMID 8956326, 10087037, 15567297, 9374833); Ceftazidime (PMID 10636865, 15567297); Loracarbef (PMID 8627565); Cefalotin (PMID 15567297); Dicloxacillin (PMID 15567297); Fosinopril (PMID 18713951); Cefotaxime (PMID 15567297); Trandolapril (PMID 18713951); Cefdinir (PMID 9092716, 9374833, 15618677); Benazepril (PMID 18713951); Cephalexin (PMID 7896779, 8627565, 8956326, 10052994, 10087037, 15567297, 9374833, 7592745, 9379359); Valaciclovir (PMID 9610386, 9706043, 9753615, 10525090, 11180195, 10087037); Enalapril (PMID 9706043, 10052994, 9733984, 15618677); Cefixime (PMID 8627565, 9092716, 15567297, 9190878, 9374833, 15618677, 9379359); 2-Hydroxychlorpropamide (PMID 10748266); Moexipril (PMID 18713951); Oxacillin (PMID 15567297); Nateglinide (PMID 10748266); Perindopril (PMID 18713951); Cefaclor (PMID 10052994, 15567297); Quinapril (PMID 18713951); Cyclacillin (PMID 7592745, 15567297, 9374833); Glyburide (PMID 10578127); Penicillin G (PMID 15567297, 15618677); Amoxicillin (PMID 8627565, 15567297, 9374833); Cefuroxime (PMID 15567297); Tolbutamide (PMID 10748266); Cefadroxil (PMID 7592745, 8627565, 9753615, 10087037, 15567297, 9374833, 15618677, 9379359); Cloxacillin (PMID 15567297); Captopril (PMID 12132663, 9733984); Ceftriaxone (PMID 15567297); L-Dopa (PMID 10052994); Ceftizoxime (PMID 15618677); Cefradine (PMID 9706043, 10052994, 8531138, 9374833, 9190878); Cilazapril (PMID 18713951); Spirapril (PMID 18713951); Cefepime (PMID 10636865, 15567297); Ceftibuten (PMID 9092716, 15567297, 8531138, 9190878, 9374833, 15618677); Azidocillin (PMID 8956326, 10087037, 15567297, 9374833); Tripeptide

## Gene Ontology
Component: intrinsic to membrane; integral to membrane; membrane part; membrane; cell part
Function: peptide transporter activity; oligopeptide transporter activity; transporter activity; substrate-specific transporter activity
Process: oligopeptide transport; peptide transport; establishment of localization; transport

## References
PMID 15489334, PMID 15057823, PMID 12436193, PMID 7896779, PMID 16258023